KEGG pathway: Glycosylphosphatidylinositol(GPI)-anchor biosynthesis

11 reactions in ModelSEED biochemistry, ordered through shared intermediates.

1. rxn31479 | R_R05916_c | UDP-N-acetylglucosamine + Phosphatidylinositol <=> UDP + (GlcNAc)1(Ino-P)1
2. rxn39529 | unnamed reaction | H2O + (GlcNAc)1(Ino-P)1 <=> Acetate + (GlcN)1(Ino-P)1
3. rxn31480 | R_R05918_c | Palmitoyl-CoA + (GlcN)1(Ino-P)1 <=> CoA + (GlcN)1(Ino(acyl)-P)1
4. rxn31481 | R_R05919_c | Dolichyl phosphate D-mannose + (GlcN)1(Ino(acyl)-P)1 <=> Dolichyl phosphate + (GlcN)1(Ino(acyl)-P)1(Man)1
5. rxn39530 | unnamed reaction | Phosphatidylethanolamine + (GlcN)1(Ino(acyl)-P)1(Man)1 <=> 1,2-Diacyl-sn-glycerol + (GlcN)1(Ino(acyl)-P)1(Man)1(EtN)1(P)1
6. rxn39531 | unnamed reaction | Dolichyl phosphate D-mannose + (GlcN)1(Ino(acyl)-P)1(Man)1(EtN)1(P)1 <=> Dolichyl phosphate + (GlcN)1(Ino(acyl)-P)1(Man)2(EtN)1(P)1
7. rxn31482 | R_R05922_c | Dolichyl phosphate D-mannose + (GlcN)1(Ino(acyl)-P)1(Man)2(EtN)1(P)1 <=> Dolichyl phosphate + (GlcN)1(Ino(acyl)-P)1(Man)3(EtN)1(P)1
8. rxn39789 | unnamed reaction | Dolichyl phosphate D-mannose + (GlcN)1(Ino(acyl)-P)1(Man)3(EtN)1(P)1 <=> Dolichyl phosphate + (GlcN)1(Ino(acyl)-P)1(Man)4(EtN)1(P)1
9. rxn39533 | unnamed reaction | Phosphatidylethanolamine + (GlcN)1(Ino(acyl)-P)1(Man)4(EtN)2(P)2 <=> 1,2-Diacyl-sn-glycerol + (GlcN)1(Ino(acyl)-P)1(Man)4(EtN)3(P)3
10. rxn39735 | glycoprotein-phosphatidylinositol phosphatidohydrolase | H2O + (GlcN)1(Ino-P)1 <=> 1,2-diacyl-sn-glycerol 3-phosphate + 6-(alpha-D-glucosaminyl)-1D-myo-inositol
11. rxn39885 | unnamed reaction | Phosphatidylethanolamine + (GlcN)1(Ino(acyl)-P)1(Man)3(EtN)1(P)1 <=> 1,2-Diacyl-sn-glycerol + (GlcN)1(Ino(acyl)-P)1(Man)3(EtN)2(P)2